MNXR203275: reaction in the MetaNetX namespace

Reaction: S-adenosyl-L-homocysteine (MNXM1102167) + N-methyl-3-hydroxy-4,5-dimethoxyphenethylamine (MNXM1411839) + H(+) (MNXM1) = S-adenosyl-L-methionine (MNXM1363767) + 3-hydroxy-4,5-dimethoxyphenethylamine (MNXM1411831)
Mass and charge balanced.

The same reaction in each source database:
- Rhea 81019: 3-hydroxy-4,5-dimethoxyphenethylamine + S-adenosyl-L-methionine = N-methyl-3-hydroxy-4,5-dimethoxyphenethylamine + S-adenosyl-L-homocysteine + H(+)
